pup (ZFIN:ZDB-GENE-070117-2263)
GO-CAM causal activity model. Organism: Danio rerio.

Annotated activities:
- ZDB-GENE-070117-2263 acts causally upstream of or within developmental pigmentation [mutant phenotype: PMID 9007256]